Serine/threonine-protein phosphatase PP2A variant 2
Organism: Saccharomyces cerevisiae S288C
Complex Portal accession: CPX-1857
Also called: Serine/threonine-protein phosphatase 2A; Protein phosphatase 2A; Serine/threonine-protein phosphatase PP2A; Protein phosphatase PP2A
Assembly: Heterotrimer

A serine/threonine phosphatase, the activity of the catalytic subunit of which is highly regulated by members of a family of regulatory subunits, which determine the substrate specificity, (sub)cellular localization and catalytic activity of the PP2A holoenzymes. The catalytic subunits are subject to two types of post-translational modification, phosphorylation and methylation, which are also thought to be important regulatory devices.

Gene Ontology: protein phosphatase type 2A complex (GO:0000159); protein serine/threonine phosphatase activity (GO:0004722)

Components:
- manganese(2+) (CHEBI:29035), 2 copies
- PPH21 (Serine/threonine-protein phosphatase PP2A-1 catalytic subunit, UniProt P23594), 1 copy
- TPD3 (Protein phosphatase PP2A regulatory subunit A, UniProt P31383), 1 copy
- RTS1 (Serine/threonine-protein phosphatase 2A 56 kDa regulatory subunit delta isoform, UniProt P38903), 1 copy

EC: 3.1.3.16
Rhea reactions: RHEA:20629, RHEA:47004
Evidence: physical interaction evidence used in manual assertion (ECO:0000353); intact:EBI-2643205
References: PMID 10329624